Pathway: L-homocysteine biosynthesis
Organism: Pseudomonas aeruginosa (strain ATCC 15692 / DSM 22644 / CIP 104116 / JCM 14847 / LMG 12228 / 1C / PRS 101 / PAO1)

Class: Amino-acid biosynthesis

Sub-pathway: L-homocysteine from S-adenosyl-L-homocysteine
Step 1 of 1: Adenosylhomocysteinase, gene ahcY (PA0432), UniProt Q9I685, EC 3.13.2.1
  S-adenosyl-L-homocysteine + H2O = L-homocysteine + adenosine [RHEA:21708]
  Cofactors: NAD(+)
  Location: Cytoplasm
  Evidence for the pathway: by sequence model
